MNXR152993: 5 aminopentanamide amidohydrolase

Reaction: 5-aminopentanamide (MNXM2090) + H2O (WATER) = NH4(+) (MNXM729302) + 5-aminopentanoate (MNXM792)
Mass and charge balanced.
Compounds:
- 5-aminopentanamide (MNXM2090; chebi:58382), C5H13N2O, charge 1, SMILES NC(=O)CCCC[NH3+]
- H2O (WATER; mnx:WATER), H2O, charge 0, SMILES [H]O[H]
- NH4(+) (MNXM729302; chebi:28938), H4N, charge 1, SMILES [H][N+]([H])([H])[H]
- 5-aminopentanoate (MNXM792; chebi:356010), C5H11NO2, charge 0, SMILES [NH3+]CCCCC(=O)[O-]
EC numbers: 3.5.1.30 (5-aminopentanamidase)

The same reaction in each source database:
- BiGG APENTAMAH: 5-Aminopentanoate + Ammonia = H2O H2O + 5-Aminopentanamide
- BiGG APENTAMAH2 (5 aminopentanamide amidohydrolase): Ammonium + 5-Aminopentanoate = H+ + H2O H2O + 5-Aminopentanamide
- KEGG R02273 (5-aminopentanamide amidohydrolase): 5-Aminopentanamide + H2O <=> 5-Aminopentanoate + Ammonia
- MetaCyc 5-AMINOPENTANAMIDASE-RXN: 5-aminopentanamide + H2O => 5-aminopentanoate + ammonium
- Rhea 15677: 5-aminopentanamide + H2O = 5-aminopentanoate + NH4(+)
- ModelSEED rxn01630 (5-Aminopentanamide amidohydrolase; 5-aminonorvaleramidase; 5-aminopentanamidase; 5-aminopentanamide amidohydrolase; 5-aminovaleramidase; R02273): H2O + 5-Aminopentanamide = NH3 + 5-Aminopentanoate
- ModelSEED rxn48449: H2O + 5-Aminopentanamide = 5-Aminopentanoate + NH4+
- VMH APENTAMAH: Water + 5-Aminopentanamide => Ammonium + 5-Aminopentanoate
